Capsaicinoid biosynthetic pathway
The Influence of Different Factors on the Metabolism of Capsaicinoids in Pepper (Capsicum annuum L.). Yuanling Yang, et al. Plants (Basel). 2024 Oct;13(20). PMC11511365, F1

Capsaicinoid biosynthetic pathway. (A): Cross-section of chili fruit; (B): schematic diagram of capsaicin biosynthesis pathway and regulatory genes. Abbreviations: PAL, phenylalanine ammonia lyase; C4H, coumarate 4-hydroxylase; 4CL, 4-coumaroyl-CoA ligase; HCT, hydroxycinnamoyl transferase; C3H, coumarate 3-hydroxylase; COMT, caffeoyl-CoA 3-O-methyltransferase; HCHL, hydroxycinnamoyl-coenzyme A hydratase lyase; pAMT, Putative aminotransferase; BCAT, branched-chain amino acid aminotransferase; KAS, ketoacyl-ACP synthetase; ACL, acyl carrier protein; FatA, acyl-ACP-thiesterase; ACS, acyl-CoA synthetase; CS, capsaicinoid synthase; WRKY (WRKY9, 25), bHLH (bHLH7, 9, 26, 63 and 86), MYB (MYB4, 24, 31, 37 and 48) are the genes that have been shown in current studies to be involved in the capsaicin regulatory pathway, adapted from Naves et al. [20] and QIN et al. [68]. Note: Refer to Aza-Gonzalez et al. [12] for the chemical structure of capsaicin synthesis pathway-related substances. Refer to Zhang et al. [69]and Naves et al. [20] for the pictures of germplasm resources of different varieties

Possible Homo sapiens genes, matched automatically to the figure's text: PAM, LRIT1, SHCBP1, COMT, CS, CD36, FAT1, ACLY, PLA2G15, ACSS2, ACCS
